Organism: Nitrobacter winogradskyi (strain ATCC 25391 / DSM 10237 / CIP 104748 / NCIMB 11846 / Nb-255)

Sub-pathway: protein N(6)-(lipoyl)lysine from octanoyl-[acyl-carrier-protein]
Step 1 of 2: Octanoyltransferase, gene lipB (Nwi_1731), UniProt Q3SRU9, EC 2.3.1.181
  octanoyl-[ACP] + L-lysyl-[protein] = N(6)-octanoyl-L-lysyl-[protein] + holo-[ACP] + H(+) [RHEA:17665]
  Location: Cytoplasm
  Function: Catalyzes the transfer of endogenously produced octanoic acid from octanoyl-acyl-carrier-protein onto the lipoyl domains of lipoate-dependent enzymes. Lipoyl-ACP can also act as a substrate although octanoyl-ACP is likely to be the physiological substrate.
  Evidence for the pathway: by sequence model
Step 2 of 2: Lipoyl synthase, gene lipA (Nwi_1439), UniProt Q3SSP1, EC 2.8.1.8
  [[Fe-S] cluster scaffold protein carrying a second [4Fe-4S](2+) cluster] + N(6)-octanoyl-L-lysyl-[protein] + 2 oxidized [2Fe-2S]-[ferredoxin] + 2 S-adenosyl-L-methionine + 4 H(+) = [[Fe-S] cluster scaffold protein] + N(6)-[(R)-dihydrolipoyl]-L-lysyl-[protein] + 4 Fe(3+) + 2 hydrogen sulfide + 2 5'-deoxyadenosine + 2 L-methionine + 2 reduced [2Fe-2S]-[ferredoxin] [RHEA:16585]
  Cofactors: [4Fe-4S] cluster
  Location: Cytoplasm
  Evidence for the pathway: by sequence model

Pathway: protein lipoylation via endogenous pathway (protein modification) in Nitrobacter winogradskyi (strain ATCC 25391 / DSM 10237 / CIP 104748 / NCIMB 11846 / Nb-255).
